Ligand: Adrenaline (made or released through PNMT+SLC18A1)
Organism: Homo sapiens

Receptors in cell-cell communication lists:
- ADRA1A (Alpha-1A adrenergic receptor): listed by CellPhoneDB v5; Signaling by Adrenaline; ligand-receptor
- ADRA1B (Alpha-1B adrenergic receptor): listed by CellPhoneDB v5; Signaling by Adrenaline; ligand-receptor
- ADRA1D (Alpha-1D adrenergic receptor): listed by CellPhoneDB v5; Signaling by Adrenaline; ligand-receptor
- ADRA2A (Alpha-2A adrenergic receptor): listed by CellPhoneDB v5; Signaling by Adrenaline; ligand-receptor
- ADRA2B (Alpha-2B adrenergic receptor): listed by CellPhoneDB v5; Signaling by Adrenaline; ligand-receptor
- ADRA2C (Alpha-2C adrenergic receptor): listed by CellPhoneDB v5; Signaling by Adrenaline; ligand-receptor
- ADRB1 (Beta-1 adrenergic receptor): listed by CellPhoneDB v5; Signaling by Adrenaline; ligand-receptor
- ADRB2 (Beta-2 adrenergic receptor): listed by CellPhoneDB v5; Signaling by Adrenaline; ligand-receptor
- ADRB3 (Beta-3 adrenergic receptor): listed by CellPhoneDB v5; Signaling by Adrenaline; ligand-receptor